Compound: 2-Benzothiazolesulfonamide
KEGG compound C14181

Properties
- Formula: C7H6N2O2S2
- Exact mass: 213.9871
- Mol weight: 214.2647

Cross-references
- CAS: 433-17-0
- PubChem: 17395257
- ChEBI: 34262
- PDB-CCD: EVF[PDBj]
- NIKKAJI: J105.296I
